Regulator: RASGEF1C
Type: protein
Organism: Homo sapiens
Identifier: Q8N431
Protein name: Ras-GEF domain-containing family member 1C

Targets:
- RASGEF1C up-regulates HRAS by binding. PMID 19201597
- RASGEF1C up-regulates KRAS by binding. PMID 19201597
- RASGEF1C up-regulates NRAS by binding. PMID 19201597